A KEGG ortholog group

[Pathways]
* beta-Lactam resistance (map01501)

[Modules]
* Carbapenem resistance (M00851)

[Functional classification]
* KEGG Orthology (KO) > Brite Hierarchies > Protein families: signaling and cellular processes > Antimicrobial resistance genes
* Enzymes > 3. Hydrolases > 3.5  Acting on carbon-nitrogen bonds, other than peptide bonds > 3.5.2  In cyclic amides > 3.5.2.6  beta-lactamase
* Antimicrobial resistance genes > Gene variants > beta-Lactamase genes > Class D [MT]
* Antimicrobial resistance: KEGG signatures [br01600.html] > Signature KOs for antimicrobial resistance

This ortholog is beta-lactamase class D OXA-48.
KEGG ortholog K18976
Symbol: blaOXA-48
EC: 3.5.2.6

[Cross-references]
* COG: COG2602
* GO: 0008800 0008658

[References]
* Poirel L et al. Emergence of oxacillinase-mediated resistance to imipenem in Klebsiella pneumoniae. Antimicrob Agents Chemother 48:15-22 (2004) doi:10.1128/AAC.48.1.15-22.2004
